Organism: Methylococcus capsulatus (strain ATCC 33009 / NCIMB 11132 / Bath)

Sub-pathway: (S)-tetrahydrodipicolinate from L-aspartate
Step 3 of 4: 4-hydroxy-tetrahydrodipicolinate synthase, gene dapA (MCA0671), UniProt Q60B13, EC 4.3.3.7
  L-aspartate 4-semialdehyde + pyruvate = (2S,4S)-4-hydroxy-2,3,4,5-tetrahydrodipicolinate + H2O + H(+) [RHEA:34171]
  Location: Cytoplasm
  Evidence for the pathway: by sequence model
Step 4 of 4: 4-hydroxy-tetrahydrodipicolinate reductase, gene dapB (MCA1854), UniProt Q607A7, EC 1.17.1.8
  (S)-2,3,4,5-tetrahydrodipicolinate + NAD(+) + H2O = (2S,4S)-4-hydroxy-2,3,4,5-tetrahydrodipicolinate + NADH + H(+) [RHEA:35323]
  (S)-2,3,4,5-tetrahydrodipicolinate + NADP(+) + H2O = (2S,4S)-4-hydroxy-2,3,4,5-tetrahydrodipicolinate + NADPH + H(+) [RHEA:35331]
  Location: Cytoplasm
  Function: Catalyzes the conversion of 4-hydroxy-tetrahydrodipicolinate (HTPA) to tetrahydrodipicolinate.
  Evidence for the pathway: by sequence model

Sub-pathway: LL-2,6-diaminopimelate from (S)-tetrahydrodipicolinate (succinylase route)
Step 1 of 3: 2,3,4,5-tetrahydropyridine-2,6-dicarboxylate N-succinyltransferase, gene dapD (MCA1490), UniProt Q608K0, EC 2.3.1.117
  (S)-2,3,4,5-tetrahydrodipicolinate + succinyl-CoA + H2O = (S)-2-succinylamino-6-oxoheptanedioate + CoA [RHEA:17325]
  Location: Cytoplasm
  Evidence for the pathway: by sequence model
Step 3 of 3: Succinyl-diaminopimelate desuccinylase, gene dapE (MCA1553), UniProt Q608D9, EC 3.5.1.18
  N-succinyl-(2S,6S)-2,6-diaminopimelate + H2O = (2S,6S)-2,6-diaminopimelate + succinate [RHEA:22608]
  Cofactors: Zn(2+), Co(2+)
  Function: Catalyzes the hydrolysis of N-succinyl-L,L-diaminopimelic acid (SDAP), forming succinate and LL-2,6-diaminopimelate (DAP), an intermediate involved in the bacterial biosynthesis of lysine and meso-diaminopimelic acid, an essential component of bacterial cell walls.
  Evidence for the pathway: by sequence model

Pathway: L-lysine biosynthesis via DAP pathway (amino-acid biosynthesis) in Methylococcus capsulatus (strain ATCC 33009 / NCIMB 11132 / Bath).
